Pathway figure: Diagram connecting the insulin pathway and fatty acid (FA) biosynthesis
Paper: Hepatitis C Virus Infection: Molecular Pathways to Steatosis, Insulin Resistance and Oxidative Stress. Sophie Clément, et al. Viruses. 2009 Sep;1(2):126-143. PMC3185489, Figure 1
Text mining of the figure suggests these Homo sapiens genes: IRS1, MTOR, FAS, SCD, LPA

Caption: Diagram connecting the insulin pathway and fatty acid (FA) biosynthesis. Insulin resistance may lead to steatosis by inducing the expression and/or the maturation of sterol regulatory element binding protein (SREBP)-1, leading to the increased expression of the enzyme acetyl-CoA carboxylase (ACC) and FA synthase (FAS). Insulin also inhibits FA β-oxidation by increasing malonyl-CoA, a potent inhibitor of carnitine palmitoyltransferase type 1 (CPT)-1, responsible for FA mitochondrial import. Conversely, intermediates in the triglyceride synthesis pathway may induce insulin resistance by activating inhibitors of insulin signaling, including protein kinase C (PKC)-ɛ, by phosphatidic acid (PA), mammalian target of rapamycin (mTOR) by diacyglycerol (DAG). Ceramides can inhibit Akt-mediated insulin signaling. FFA: free fatty acid, LPA: lysophosphatidic acid. Numbers refer to the bibliographic references.
